Pathway: L-lysine biosynthesis via DAP pathway
Organism: Escherichia fergusonii (strain ATCC 35469 / DSM 13698 / CCUG 18766 / IAM 14443 / JCM 21226 / LMG 7866 / NBRC 102419 / NCTC 12128 / CDC 0568-73)

Class: Amino-acid biosynthesis

Sub-pathway: (S)-tetrahydrodipicolinate from L-aspartate
Step 3 of 4: 4-hydroxy-tetrahydrodipicolinate synthase, gene dapA (EFER_0697), UniProt B7LKG3, EC 4.3.3.7
  L-aspartate 4-semialdehyde + pyruvate = (2S,4S)-4-hydroxy-2,3,4,5-tetrahydrodipicolinate + H2O + H(+) [RHEA:34171]
  Location: Cytoplasm
  Evidence for the pathway: by sequence model
Step 4 of 4: 4-hydroxy-tetrahydrodipicolinate reductase, gene dapB (EFER_0038), UniProt B7LWM1, EC 1.17.1.8
  (S)-2,3,4,5-tetrahydrodipicolinate + NAD(+) + H2O = (2S,4S)-4-hydroxy-2,3,4,5-tetrahydrodipicolinate + NADH + H(+) [RHEA:35323]
  (S)-2,3,4,5-tetrahydrodipicolinate + NADP(+) + H2O = (2S,4S)-4-hydroxy-2,3,4,5-tetrahydrodipicolinate + NADPH + H(+) [RHEA:35331]
  Location: Cytoplasm
  Function: Catalyzes the conversion of 4-hydroxy-tetrahydrodipicolinate (HTPA) to tetrahydrodipicolinate.
  Evidence for the pathway: by sequence model

Sub-pathway: LL-2,6-diaminopimelate from (S)-tetrahydrodipicolinate (succinylase route)
Step 1 of 3: 2,3,4,5-tetrahydropyridine-2,6-dicarboxylate N-succinyltransferase, gene dapD (EFER_0188), UniProt B7LWA5, EC 2.3.1.117
  (S)-2,3,4,5-tetrahydrodipicolinate + succinyl-CoA + H2O = (S)-2-succinylamino-6-oxoheptanedioate + CoA [RHEA:17325]
  Location: Cytoplasm
  Evidence for the pathway: by sequence model
Step 3 of 3: Succinyl-diaminopimelate desuccinylase, gene dapE (EFER_0706), UniProt B7LKH0, EC 3.5.1.18
  N-succinyl-(2S,6S)-2,6-diaminopimelate + H2O = (2S,6S)-2,6-diaminopimelate + succinate [RHEA:22608]
  Cofactors: Zn(2+), Co(2+)
  Evidence for the pathway: by sequence model

Sub-pathway: DL-2,6-diaminopimelate from LL-2,6-diaminopimelate
Step 1 of 1: Diaminopimelate epimerase, gene dapF (EFER_3693), UniProt B7LU47, EC 5.1.1.7
  (2S,6S)-2,6-diaminopimelate = meso-2,6-diaminopimelate [RHEA:15393]
  Location: Cytoplasm
  Function: Catalyzes the stereoinversion of LL-2,6-diaminopimelate (L,L-DAP) to meso-diaminopimelate (meso-DAP), a precursor of L-lysine and an essential component of the bacterial peptidoglycan.
  Evidence for the pathway: by sequence model
